ODC1 mutation
KEGG variant 4953v1, Homo sapiens
Type: Gain of function
Gene: ODC1  ornithine decarboxylase 1

## Variations
  mutations; OmimVar: 165640

## Networks
  Glycine, serine and arginine metabolism (nt06033)

## Diseases
  Bachmann-Bupp syndrome (H02919)

## References
  Rodan LH et al. Gain-of-function variants in the ODC1 gene cause a syndromic neurodevelopmental disorder associated with macrocephaly, alopecia, dysmorphic features, and  neuroimaging abnormalities. Am J Med Genet A 176:2554-2560 (2018) doi:10.1002/ajmg.a.60677
